Pathway figure: The proposed regulatory pathway
Paper: β-adrenergic receptor stimulation and activation of PKA protect against α1-adrenergic mediated phosphorylation of PKD and HDAC5. Carmen C. Sucharov, et al. J Card Fail. ;17(7):592-600. PMC3128428, Figure 8

Caption: Schematic representation of the proposed regulatory pathway. Acute stimulation of the β1-AR results in activation of PKA and PP2A. This in turn prevents α1-AR-mediated phosphorylation of PKD and HDAC5 and gene expression activation of fetal isoforms.
